Candidate Homo sapiens genes, from OCR of the figure and alias matching: CDCP1, TNF, AGT, EGFR
Candidate Mus musculus genes, from OCR of the figure and alias matching: Cdcp1, Tnf, Agt, Egfr

Caption: Feedback regulation signaling pathway. TGF-β1 promotes the production of EGFR by promoting the production of amphiregulin, but EGFR plays a negative feedback role, inhibiting the process by which TGF-β1 promotes the production of amphiregulin. TGF-β1 promotes the production of p21 by promoting the production of TNF-α, but p21 in turn inhibits the process that promotes its production. TGF-β1 promotes miR-133, but miR-133 inhibits the production of α-SMA, CTGF and COL I.
Paper: TGF-β1: Gentlemanly orchestrator in idiopathic pulmonary fibrosis (Review). Zhimin Ye, et al. Int J Mol Med. 2021 Jul;48(1):132. PMC8136122, F6
Pathway figure: TGFB1: Gentlemanly orchestrator in idiopathic pulmonary fibrosis (Review)
